Curated chemical-gene interactions, Comparative Toxicogenomics Database
Organism: Rattus norvegicus

The compound results in increased expression of mRNA:
- App, Bace1 (PMID 22542740)
- Mt1a, Mt2 (PMID 23174565)
- Prnp (PMID 16148034)

The compound results in increased expression of protein:
- App, Bace1 (PMID 22542740)
- Atp7a (PMID 23174565)
- Nos2 (PMID 24530511)
- Prnp (PMID 16148034)

The compound results in increased secretion of protein:
- Mmp2 (PMID 11045606)
- Tnf (PMID 24530511)

The compound results in decreased expression of protein:
- Nfkbia (PMID 24530511)
- Slc31a1 (PMID 24316150)

The compound affects the localization of protein:
- Atp7b (PMID 16799059)

The compound results in increased activity of protein:
- Casp3 (PMID 18056745)

The compound results in decreased activity of protein:
- Hk1 (PMID 22349057)

Interactions in context:
- the compound inhibits the reaction [Mercuric Chloride results in decreased activity of ACHE protein] (PMID 24799335)
- the compound results in decreased uptake of and results in decreased degradation of APP protein modified form (PMID 32512069)
- [the compound binds to pyrrolidine dithiocarbamic acid] which results in increased expression of ATF4 mRNA (PMID 20920558)
- pyrazolanthrone inhibits the reaction [[the compound binds to pyrrolidine dithiocarbamic acid] which results in increased expression of ATF4 mRNA] (PMID 20920558)
- the compound inhibits the reaction [Cycloheximide results in decreased expression of ATP7A protein] (PMID 23174565)
- the compound promotes the reaction [Deferoxamine results in increased expression of ATP7A mRNA] (PMID 23174565)
- Deferoxamine promotes the reaction [the compound results in increased expression of ATP7A protein] (PMID 23174565)
- [the compound binds to pyrrolidine dithiocarbamic acid] which results in decreased expression of BCL2 mRNA (PMID 20920558)
- [the compound binds to pyrrolidine dithiocarbamic acid] which results in decreased expression of BCL2 protein (PMID 20920558)
- pyrazolanthrone inhibits the reaction [[the compound binds to pyrrolidine dithiocarbamic acid] which results in decreased expression of BCL2 mRNA] (PMID 20920558)
- pyrazolanthrone inhibits the reaction [[the compound binds to pyrrolidine dithiocarbamic acid] which results in decreased expression of BCL2 protein] (PMID 20920558)
- bathocuproine sulfonate inhibits the reaction [[Disulfiram binds to the compound] which results in increased activity of CASP3 protein] (PMID 11239917)
- [the compound binds to pyrrolidine dithiocarbamic acid] which results in increased cleavage of CASP3 protein (PMID 20920558)
- [Disulfiram binds to the compound] which results in increased activity of CASP3 protein (PMID 11239917)
- MAPK8 protein promotes the reaction [[the compound binds to pyrrolidine dithiocarbamic acid] which results in increased activity of CASP3 protein] (PMID 20920558)
- pyrazolanthrone inhibits the reaction [[the compound binds to pyrrolidine dithiocarbamic acid] which results in increased cleavage of CASP3 protein] (PMID 20920558)
- [the compound binds to pyrrolidine dithiocarbamic acid] which results in increased cleavage of CASP7 protein (PMID 20920558)
- MAPK8 protein promotes the reaction [[the compound binds to pyrrolidine dithiocarbamic acid] which results in increased activity of CASP7 protein] (PMID 20920558)
- pyrazolanthrone inhibits the reaction [[the compound binds to pyrrolidine dithiocarbamic acid] which results in increased cleavage of CASP7 protein] (PMID 20920558)
- [the compound binds to pyrrolidine dithiocarbamic acid] which results in increased cleavage of CASP9 protein (PMID 20920558)
- MAPK8 protein promotes the reaction [[the compound binds to pyrrolidine dithiocarbamic acid] which results in increased activity of CASP9 protein] (PMID 20920558)
- pyrazolanthrone inhibits the reaction [[the compound binds to pyrrolidine dithiocarbamic acid] which results in increased cleavage of CASP9 protein] (PMID 20920558)
- [COMMD1 protein co-treated with zinc chloride co-treated with the compound] results in increased expression of SHANK2 protein (PMID 25007851)
- [COMMD1 protein co-treated with zinc chloride co-treated with the compound] results in increased expression of SHANK3 protein (PMID 25007851)
- [the compound binds to pyrrolidine dithiocarbamic acid] which affects the localization of CYCS protein (PMID 20920558)
- pyrazolanthrone inhibits the reaction [[the compound binds to pyrrolidine dithiocarbamic acid] which results in increased expression of DDIT3 mRNA] (PMID 20920558)
- [the compound binds to pyrrolidine dithiocarbamic acid] which results in increased expression of HSP90B1 mRNA (PMID 20920558)
- [the compound binds to pyrrolidine dithiocarbamic acid] which results in increased expression of HSP90B1 protein (PMID 20920558)
- pyrazolanthrone inhibits the reaction [[the compound binds to pyrrolidine dithiocarbamic acid] which results in increased expression of HSP90B1 mRNA] (PMID 20920558)
- [the compound binds to pyrrolidine dithiocarbamic acid] which results in increased expression of HSPA5 mRNA (PMID 20920558)
- [the compound binds to pyrrolidine dithiocarbamic acid] which results in increased expression of HSPA5 protein (PMID 20920558)
- pyrazolanthrone inhibits the reaction [[the compound binds to pyrrolidine dithiocarbamic acid] which results in increased expression of HSPA5 mRNA] (PMID 20920558)
- [the compound binds to pyrrolidine dithiocarbamic acid] which results in increased phosphorylation of MAPK1 protein (PMID 20920558)
- [the compound binds to pyrrolidine dithiocarbamic acid] which results in increased phosphorylation of MAPK3 protein (PMID 20920558)
- bathocuproine sulfonate inhibits the reaction [[Disulfiram binds to the compound] which results in increased activity of MAPK8 protein] (PMID 11239917)
- [Disulfiram binds to the compound] which results in increased activity of MAPK8 protein (PMID 11239917)
- the compound promotes the reaction [Adenosine Triphosphate results in increased activity of P2RX2 protein] (PMID 16190872)
- bathocuproine sulfonate inhibits the reaction [the compound results in increased expression of PRNP protein] (PMID 16148034)
- the compound results in increased phosphorylation of and affects the localization of RELA protein (PMID 24530511)
- 3-(4-methylphenylsulfonyl)-2-propenenitrile inhibits the reaction [the compound results in increased secretion of TNF protein] (PMID 24530511)
- Acetylcysteine inhibits the reaction [the compound results in increased secretion of TNF protein] (PMID 24530511)
- SC 514 inhibits the reaction [the compound results in increased secretion of TNF protein] (PMID 24530511)

Effects on cell and tissue processes:
- bathocuproine sulfonate inhibits the reaction [[Disulfiram binds to the compound] which results in increased apoptotic process], in Brain, Cerebral Cortex, Astrocytes, Cells, Cultured (PMID 11239917)
- [Disulfiram binds to the compound] which results in increased apoptotic process, in Brain, Cerebral Cortex, Astrocytes, Cells, Cultured (PMID 11239917)
- the compound results in decreased autophagosome-lysosome fusion, in Microglia, Cells, Cultured (PMID 32512069)
- Calcium Chloride affects the reaction [the compound results in decreased cardiac muscle contraction], in Heart Ventricles, Papillary Muscles (PMID 29772264)
- the compound results in decreased cardiac muscle contraction, in Heart Ventricles, Papillary Muscles (PMID 29772264)
- Dimethyl Sulfoxide inhibits the reaction [the compound results in decreased cardiac muscle contraction], in Heart Ventricles, Papillary Muscles (PMID 29772264)
- Isoproterenol affects the reaction [the compound results in decreased cardiac muscle contraction], in Heart Ventricles, Papillary Muscles (PMID 29772264)
- tempol inhibits the reaction [the compound results in decreased cardiac muscle contraction], in Heart Ventricles, Papillary Muscles (PMID 29772264)
- the compound results in increased cell death, in Brain, Cerebral Cortex, Astrocytes, Cells, Cultured (PMID 11239917)
- the compound results in decreased cellular zinc ion homeostasis, in Hippocampus, Neurons, Cells, Cultured (PMID 25007851)
- the compound results in increased hydrogen peroxide biosynthetic process, in Microglia, Cell Line, Transformed (PMID 24530511)
- the compound results in decreased hydrogen peroxide catabolic process, in Brain, Mitochondria (PMID 20558743)
- the compound inhibits the reaction [[Flavin Mononucleotide co-treated with Sodium Chloride co-treated with Edetic Acid co-treated with ammonium ferrous sulfate co-treated with NADP metabolite co-treated with Enzymes and Coenzymes] results in increased lipid oxidation] (PMID 106178)
- the compound inhibits the reaction [[[Flavin Mononucleotide co-treated with Sodium Chloride co-treated with Edetic Acid co-treated with ammonium ferrous sulfate co-treated with NADP metabolite co-treated with Enzymes and Coenzymes] results in increased lipid oxidation] which results in increased abundance of Malondialdehyde] (PMID 106178)
- the compound results in increased microglial cell activation, in Microglia, Cell Line (PMID 24530511)
- 3-(4-methylphenylsulfonyl)-2-propenenitrile inhibits the reaction [the compound results in increased nitric oxide biosynthetic process], in Microglia, Cell Line, Transformed (PMID 24530511)
- Acetylcysteine inhibits the reaction [the compound results in increased nitric oxide biosynthetic process], in Microglia, Cell Line, Transformed (PMID 24530511)
- the compound results in increased nitric oxide biosynthetic process, in Microglia, Cell Line (PMID 24530511)
- the compound results in increased nitric oxide biosynthetic process, in Microglia, Cell Line, Transformed (PMID 24530511)
- SC 514 inhibits the reaction [the compound results in increased nitric oxide biosynthetic process], in Microglia, Cell Line, Transformed (PMID 24530511)
- the compound results in increased reactive oxygen species biosynthetic process, in Heart Ventricles, Papillary Muscles (PMID 29772264)
- bathocuproine sulfonate inhibits the reaction [[Disulfiram binds to the compound] which affects regulation of mitochondrial membrane potential], in Brain, Cerebral Cortex, Astrocytes, Cells, Cultured (PMID 11239917)
- [Disulfiram binds to the compound] which affects regulation of mitochondrial membrane potential, in Brain, Cerebral Cortex, Astrocytes, Cells, Cultured (PMID 11239917)
- the compound results in increased superoxide anion generation, in Mitochondria, Microglia, Cell Line, Transformed (PMID 24530511)

Compound: cupric chloride (MeSH C029892)
